Pathway: dUMP biosynthesis
Organism: Agrobacterium fabrum (strain C58 / ATCC 33970) (Agrobacterium tumefaciens (strain C58))

Class: Pyrimidine metabolism

Sub-pathway: dUMP from dCTP (dUTP route)
Step 2 of 2: Deoxyuridine 5'-triphosphate nucleotidohydrolase, gene dut (Atu0314), UniProt Q8UII1, EC 3.6.1.23
  dUTP + H2O = dUMP + diphosphate + H(+) [RHEA:10248]
  Cofactors: Mg(2+)
  Evidence for the pathway: by sequence model
